Caption: (A and B) Catabolic pathways for arginine and agmatine in L. sakei through the ADI pathway (A) and the AgDI pathway (B), respectively; (C) organization of the arc operon in L. sakei CTC 494 (arcA, arginine deiminase; arcB, ornithine carbamoyltransferase [OTC]; arcC, carbamate kinase [CK]; arcT, putative transaminase; arcD, arginine/ornithine antiporter [A/O]; arcR, regulatory protein); (D) organization of a putative second arc operon or AgDI operon in L. sakei 23 K. The ADI pathway is present in all L. sakei strains, whereas an operational AgDI pathway was present in only 2 of the 29 L. sakei strains tested. PTC, putrescine carbamoyltransferase; Ag/P, agmatine/putrescine antiporter.
Paper: Expression of the Arginine Deiminase Pathway Genes in Lactobacillus sakei Is Strain Dependent and Is Affected by the Environmental pH. T. Rimaux, et al. Appl Environ Microbiol. 2012 Jul;78(14):4874-4883. PMC3416364, F1
Pathway figure: (A and B) Catabolic pathways for arginine and agmatine in L
